Curated chemical-gene interactions, Comparative Toxicogenomics Database
Organism: Rattus norvegicus

The compound results in decreased activity of protein:
- Hrh1 (PMID 21276809)

Interactions in context:
- the compound binds to and results in decreased activity of HRH1 protein (PMID 10661506, 16143415)
- the compound inhibits the reaction [[Histamine binds to and results in increased activity of HRH1 protein] which results in increased expression of NGF protein] (PMID 15167971)
- the compound inhibits the reaction [Histamine results in increased expression of NTF3 protein] (PMID 21276809)
- the compound inhibits the reaction [1-phenyl-3-dimethylamino-1,2,3,4-tetrahydronaphthalene analog promotes the reaction [TH protein results in increased chemical synthesis of Dopamine]] (PMID 10661506)

Compound: Triprolidine (MeSH D014311)
